4-oxo-4-sulfanylbutanoate (cpd31531) in ModelSEED biochemistry

formula C4H4O3S, charge -2, mass 133.142; SMILES O=C([O-])CCC(=O)[S-]; InChIKey QPHPUQJVKQXISS-UHFFFAOYSA-L

MetaCyc CPD-16593

Formed in:
- O2 + 4-mercaptobutanoate => H2O + H+ + 4-oxo-4-sulfanylbutanoate (rxn46040)
Consumed in:
- H2O + 4-oxo-4-sulfanylbutanoate => Succinate + H+ + H2S (rxn43773)